# TreR regulon

Organism: Bacillus halodurans C-125
Source: RegPrecise 3
Regulator type: Transcription factor
Regulation mode: repressor
Size: 3 genes in 2 operons
Method: comparative genomics reconstruction; positions are relative to the first gene's start codon

Regulated operons:
Operon treP
  Sites: TAACTTGTATATACAAGATA at -102 (score 6.9); GGACTTGTATATACAAATTC at -65 (score 5.2)
  treP (BH2216): PTS system, trehalose-specific IIB component (EC 2.7.1.69) / PTS system, trehalose-specific IIC component (EC 2.7.1.69)
Operon treA-treR
  Site: CAACTTGTATATACAAGTTA at -100 (score 7)
  treA (BH0872): Trehalose-6-phosphate hydrolase (EC 3.2.1.93)
  treR (BH0873): Trehalose operon transcriptional repressor, GntR family

Biological process: Trehalose utilization
Effector: Trehalose-6-phosphate
Regulator family: GntR/Others
Regulator locus tag: BH0873
Regulog: TreR - Bacillales
